cereulide
Homo sapiens, Comparative Toxicogenomics Database, MeSH C089294

Interactions in context:
- cereulide inhibits the reaction [deoxynivalenol results in increased expression of CXCL8 mRNA] (PMID 32065293)
- cereulide inhibits the reaction [deoxynivalenol results in increased secretion of CXCL8 protein] (PMID 32065293)

Effects on cell and tissue processes:
- cereulide promotes the reaction [deoxynivalenol results in decreased cellular metabolic process], in Caco-2 Cells (PMID 32065293)
- cereulide results in decreased cellular metabolic process, in Caco-2 Cells (PMID 32065293)
- deoxynivalenol promotes the reaction [cereulide results in decreased cellular metabolic process], in Caco-2 Cells (PMID 32065293)
